BNIP2-ARHGAP8 complex

Organism: Homo sapiens

Subunits:
Rho GTPase-activating protein 8 (ARHGAP8, UniProt P85298). GTPase activator for the Rho-type GTPases by converting them to an inactive GDP-bound state.
BCL2/adenovirus E1B 19 kDa protein-interacting protein 2 (BNIP2, UniProt Q12982). Implicated in the suppression of cell death. Interacts with the BCL-2 and adenovirus E1B 19 kDa proteins.